ModelSEED model template for fungi. Each reaction is followed by the functional roles that bring it into a model.

H2O + Dolichyl phosphate <=> Phosphate + Dolichol (rxn05912; conditional)
CTP + Dolichol <=> H+ + CDP + Dolichyl phosphate (rxn05920; conditional)
  requires: dolichol kinase (EC 2.7.1.108)
GDP-mannose + Dolichyl phosphate <=> GDP + Dolichyl phosphate D-mannose (rxn05918; conditional)

Name of this pathway: N-Glycan biosynthesis